sumo1 (ZFIN:ZDB-GENE-040426-2186)
GO-CAM causal activity model. Organism: Danio rerio.

Annotated activities:
- sumo1 acts causally upstream of or within chordate embryonic development [PMID 19704416]
- sumo1 acts causally upstream of or within definitive hemopoiesis [PMID 25757417]